Curated chemical-gene interactions, Comparative Toxicogenomics Database (part 20 of 24)
Organism: Homo sapiens

- [NOG protein co-treated with the compound co-treated with dorsomorphin co-treated with 4-(5-benzo(1,3)dioxol-5-yl-4-pyridin-2-yl-1H-imidazol-2-yl)benzamide] results in decreased expression of ZNF570 mRNA (PMID 27188386)
- [NOG protein co-treated with the compound co-treated with dorsomorphin co-treated with 4-(5-benzo(1,3)dioxol-5-yl-4-pyridin-2-yl-1H-imidazol-2-yl)benzamide] results in decreased expression of ZNF573 mRNA (PMID 27188386)
- [NOG protein co-treated with the compound co-treated with dorsomorphin co-treated with 4-(5-benzo(1,3)dioxol-5-yl-4-pyridin-2-yl-1H-imidazol-2-yl)benzamide] results in decreased expression of ZNF57 mRNA (PMID 27188386)
- [NOG protein co-treated with the compound co-treated with dorsomorphin co-treated with 4-(5-benzo(1,3)dioxol-5-yl-4-pyridin-2-yl-1H-imidazol-2-yl)benzamide] results in decreased expression of ZNF589 mRNA (PMID 27188386)
- [NOG protein co-treated with the compound co-treated with dorsomorphin co-treated with 4-(5-benzo(1,3)dioxol-5-yl-4-pyridin-2-yl-1H-imidazol-2-yl)benzamide] results in decreased expression of ZNF605 mRNA (PMID 27188386)
- [NOG protein co-treated with the compound co-treated with dorsomorphin co-treated with 4-(5-benzo(1,3)dioxol-5-yl-4-pyridin-2-yl-1H-imidazol-2-yl)benzamide] results in decreased expression of ZNF606 mRNA (PMID 27188386)
- [NOG protein co-treated with the compound co-treated with dorsomorphin co-treated with 4-(5-benzo(1,3)dioxol-5-yl-4-pyridin-2-yl-1H-imidazol-2-yl)benzamide] results in decreased expression of ZNF610 mRNA (PMID 27188386)
- [NOG protein co-treated with the compound co-treated with dorsomorphin co-treated with 4-(5-benzo(1,3)dioxol-5-yl-4-pyridin-2-yl-1H-imidazol-2-yl)benzamide] results in decreased expression of ZNF616 mRNA (PMID 27188386)
- [NOG protein co-treated with the compound co-treated with dorsomorphin co-treated with 4-(5-benzo(1,3)dioxol-5-yl-4-pyridin-2-yl-1H-imidazol-2-yl)benzamide] results in decreased expression of ZNF625 mRNA (PMID 27188386)
- [NOG protein co-treated with the compound co-treated with dorsomorphin co-treated with 4-(5-benzo(1,3)dioxol-5-yl-4-pyridin-2-yl-1H-imidazol-2-yl)benzamide] results in decreased expression of ZNF649 mRNA (PMID 27188386)
- [NOG protein co-treated with the compound co-treated with dorsomorphin co-treated with 4-(5-benzo(1,3)dioxol-5-yl-4-pyridin-2-yl-1H-imidazol-2-yl)benzamide] results in decreased expression of ZNF652 mRNA (PMID 27188386)
- [NOG protein co-treated with the compound co-treated with dorsomorphin co-treated with 4-(5-benzo(1,3)dioxol-5-yl-4-pyridin-2-yl-1H-imidazol-2-yl)benzamide] results in decreased expression of ZNF653 mRNA (PMID 27188386)
- [NOG protein co-treated with the compound co-treated with dorsomorphin co-treated with 4-(5-benzo(1,3)dioxol-5-yl-4-pyridin-2-yl-1H-imidazol-2-yl)benzamide] results in decreased expression of ZNF678 mRNA (PMID 27188386)
- [NOG protein co-treated with the compound co-treated with dorsomorphin co-treated with 4-(5-benzo(1,3)dioxol-5-yl-4-pyridin-2-yl-1H-imidazol-2-yl)benzamide] results in decreased expression of ZNF695 mRNA (PMID 27188386)
- [NOG protein co-treated with the compound co-treated with dorsomorphin co-treated with 4-(5-benzo(1,3)dioxol-5-yl-4-pyridin-2-yl-1H-imidazol-2-yl)benzamide] results in decreased expression of ZNF709 mRNA (PMID 27188386)
- [NOG protein co-treated with the compound co-treated with dorsomorphin co-treated with 4-(5-benzo(1,3)dioxol-5-yl-4-pyridin-2-yl-1H-imidazol-2-yl)benzamide] results in decreased expression of ZNF717 mRNA (PMID 27188386)
- [NOG protein co-treated with the compound co-treated with dorsomorphin co-treated with 4-(5-benzo(1,3)dioxol-5-yl-4-pyridin-2-yl-1H-imidazol-2-yl)benzamide] results in decreased expression of ZNF749 mRNA (PMID 27188386)
- [NOG protein co-treated with the compound co-treated with dorsomorphin co-treated with 4-(5-benzo(1,3)dioxol-5-yl-4-pyridin-2-yl-1H-imidazol-2-yl)benzamide] results in decreased expression of ZNF763 mRNA (PMID 27188386)
- [NOG protein co-treated with the compound co-treated with dorsomorphin co-treated with 4-(5-benzo(1,3)dioxol-5-yl-4-pyridin-2-yl-1H-imidazol-2-yl)benzamide] results in decreased expression of ZNF766 mRNA (PMID 27188386)
- [NOG protein co-treated with the compound co-treated with dorsomorphin co-treated with 4-(5-benzo(1,3)dioxol-5-yl-4-pyridin-2-yl-1H-imidazol-2-yl)benzamide] results in decreased expression of ZNF775 mRNA (PMID 27188386)
- [NOG protein co-treated with the compound co-treated with dorsomorphin co-treated with 4-(5-benzo(1,3)dioxol-5-yl-4-pyridin-2-yl-1H-imidazol-2-yl)benzamide] results in decreased expression of ZNF77 mRNA (PMID 27188386)
- [NOG protein co-treated with the compound co-treated with dorsomorphin co-treated with 4-(5-benzo(1,3)dioxol-5-yl-4-pyridin-2-yl-1H-imidazol-2-yl)benzamide] results in decreased expression of ZNF780A mRNA (PMID 27188386)
- [NOG protein co-treated with the compound co-treated with dorsomorphin co-treated with 4-(5-benzo(1,3)dioxol-5-yl-4-pyridin-2-yl-1H-imidazol-2-yl)benzamide] results in decreased expression of ZNF785 mRNA (PMID 27188386)
- [NOG protein co-treated with the compound co-treated with dorsomorphin co-treated with 4-(5-benzo(1,3)dioxol-5-yl-4-pyridin-2-yl-1H-imidazol-2-yl)benzamide] results in decreased expression of ZNF788P mRNA (PMID 27188386)
- [NOG protein co-treated with the compound co-treated with dorsomorphin co-treated with 4-(5-benzo(1,3)dioxol-5-yl-4-pyridin-2-yl-1H-imidazol-2-yl)benzamide] results in decreased expression of ZNF826P mRNA (PMID 27188386)
- [NOG protein co-treated with the compound co-treated with dorsomorphin co-treated with 4-(5-benzo(1,3)dioxol-5-yl-4-pyridin-2-yl-1H-imidazol-2-yl)benzamide] results in decreased expression of ZNF84 mRNA (PMID 27188386)
- [NOG protein co-treated with the compound co-treated with dorsomorphin co-treated with 4-(5-benzo(1,3)dioxol-5-yl-4-pyridin-2-yl-1H-imidazol-2-yl)benzamide] results in decreased expression of ZNF850 mRNA (PMID 27188386)
- [NOG protein co-treated with the compound co-treated with dorsomorphin co-treated with 4-(5-benzo(1,3)dioxol-5-yl-4-pyridin-2-yl-1H-imidazol-2-yl)benzamide] results in decreased expression of ZNF880 mRNA (PMID 27188386)
- [NOG protein co-treated with the compound co-treated with dorsomorphin co-treated with 4-(5-benzo(1,3)dioxol-5-yl-4-pyridin-2-yl-1H-imidazol-2-yl)benzamide] results in decreased expression of ZNF883 mRNA (PMID 27188386)
- [NOG protein co-treated with the compound co-treated with dorsomorphin co-treated with 4-(5-benzo(1,3)dioxol-5-yl-4-pyridin-2-yl-1H-imidazol-2-yl)benzamide] results in decreased expression of ZNF891 mRNA (PMID 27188386)
- [NOG protein co-treated with the compound co-treated with dorsomorphin co-treated with 4-(5-benzo(1,3)dioxol-5-yl-4-pyridin-2-yl-1H-imidazol-2-yl)benzamide] results in decreased expression of ZNF93 mRNA (PMID 27188386)
- [NOG protein co-treated with the compound co-treated with dorsomorphin co-treated with 4-(5-benzo(1,3)dioxol-5-yl-4-pyridin-2-yl-1H-imidazol-2-yl)benzamide] results in decreased expression of ZRANB3 mRNA (PMID 27188386)
- [NOG protein co-treated with the compound co-treated with dorsomorphin co-treated with 4-(5-benzo(1,3)dioxol-5-yl-4-pyridin-2-yl-1H-imidazol-2-yl)benzamide] results in decreased expression of ZSCAN10 mRNA (PMID 27188386)
- [NOG protein co-treated with the compound co-treated with dorsomorphin co-treated with 4-(5-benzo(1,3)dioxol-5-yl-4-pyridin-2-yl-1H-imidazol-2-yl)benzamide] results in decreased expression of ZSCAN30 mRNA (PMID 27188386)
- [NOG protein co-treated with the compound co-treated with dorsomorphin co-treated with 4-(5-benzo(1,3)dioxol-5-yl-4-pyridin-2-yl-1H-imidazol-2-yl)benzamide] results in decreased expression of ZSCAN31 mRNA (PMID 27188386)
- [NOG protein co-treated with the compound co-treated with dorsomorphin co-treated with 4-(5-benzo(1,3)dioxol-5-yl-4-pyridin-2-yl-1H-imidazol-2-yl)benzamide] results in increased expression of NOG mRNA (PMID 27188386, 27188386)
- [NOG protein co-treated with the compound co-treated with dorsomorphin co-treated with 4-(5-benzo(1,3)dioxol-5-yl-4-pyridin-2-yl-1H-imidazol-2-yl)benzamide] results in increased expression of NPAS3 mRNA (PMID 27188386)
- [NOG protein co-treated with the compound co-treated with dorsomorphin co-treated with 4-(5-benzo(1,3)dioxol-5-yl-4-pyridin-2-yl-1H-imidazol-2-yl)benzamide] results in increased expression of NPC2 mRNA (PMID 27188386)
- [NOG protein co-treated with the compound co-treated with dorsomorphin co-treated with 4-(5-benzo(1,3)dioxol-5-yl-4-pyridin-2-yl-1H-imidazol-2-yl)benzamide] results in increased expression of NPFFR2 mRNA (PMID 27188386)
- [NOG protein co-treated with the compound co-treated with dorsomorphin co-treated with 4-(5-benzo(1,3)dioxol-5-yl-4-pyridin-2-yl-1H-imidazol-2-yl)benzamide] results in increased expression of NPPB mRNA (PMID 27188386)
- [NOG protein co-treated with the compound co-treated with dorsomorphin co-treated with 4-(5-benzo(1,3)dioxol-5-yl-4-pyridin-2-yl-1H-imidazol-2-yl)benzamide] results in increased expression of NPR3 mRNA (PMID 27188386)
- [NOG protein co-treated with the compound co-treated with dorsomorphin co-treated with 4-(5-benzo(1,3)dioxol-5-yl-4-pyridin-2-yl-1H-imidazol-2-yl)benzamide] results in increased expression of NPY mRNA (PMID 27188386)
- [NOG protein co-treated with the compound co-treated with dorsomorphin co-treated with 4-(5-benzo(1,3)dioxol-5-yl-4-pyridin-2-yl-1H-imidazol-2-yl)benzamide] results in increased expression of NQO1 mRNA (PMID 27188386)
- [NOG protein co-treated with the compound co-treated with dorsomorphin co-treated with 4-(5-benzo(1,3)dioxol-5-yl-4-pyridin-2-yl-1H-imidazol-2-yl)benzamide] results in increased expression of NQO2 mRNA (PMID 27188386)
- [NOG protein co-treated with the compound co-treated with dorsomorphin co-treated with 4-(5-benzo(1,3)dioxol-5-yl-4-pyridin-2-yl-1H-imidazol-2-yl)benzamide] results in increased expression of NR0B1 mRNA (PMID 27188386)
- [NOG protein co-treated with the compound co-treated with dorsomorphin co-treated with 4-(5-benzo(1,3)dioxol-5-yl-4-pyridin-2-yl-1H-imidazol-2-yl)benzamide] results in increased expression of NR2C1 mRNA (PMID 27188386)
- [NOG protein co-treated with the compound co-treated with dorsomorphin co-treated with 4-(5-benzo(1,3)dioxol-5-yl-4-pyridin-2-yl-1H-imidazol-2-yl)benzamide] results in increased expression of NR2F1 mRNA (PMID 27188386)
- [NOG protein co-treated with the compound co-treated with dorsomorphin co-treated with 4-(5-benzo(1,3)dioxol-5-yl-4-pyridin-2-yl-1H-imidazol-2-yl)benzamide] results in increased expression of NR2F2-AS1 mRNA (PMID 27188386)
- [NOG protein co-treated with the compound co-treated with dorsomorphin co-treated with 4-(5-benzo(1,3)dioxol-5-yl-4-pyridin-2-yl-1H-imidazol-2-yl)benzamide] results in increased expression of NR3C1 mRNA (PMID 27188386)
- [NOG protein co-treated with the compound co-treated with dorsomorphin co-treated with 4-(5-benzo(1,3)dioxol-5-yl-4-pyridin-2-yl-1H-imidazol-2-yl)benzamide] results in increased expression of NR3C2 mRNA (PMID 27188386)
- [NOG protein co-treated with the compound co-treated with dorsomorphin co-treated with 4-(5-benzo(1,3)dioxol-5-yl-4-pyridin-2-yl-1H-imidazol-2-yl)benzamide] results in increased expression of NRIP1 mRNA (PMID 27188386)
- [NOG protein co-treated with the compound co-treated with dorsomorphin co-treated with 4-(5-benzo(1,3)dioxol-5-yl-4-pyridin-2-yl-1H-imidazol-2-yl)benzamide] results in increased expression of NRK mRNA (PMID 27188386)
- [NOG protein co-treated with the compound co-treated with dorsomorphin co-treated with 4-(5-benzo(1,3)dioxol-5-yl-4-pyridin-2-yl-1H-imidazol-2-yl)benzamide] results in increased expression of NRP1 mRNA (PMID 27188386)
- [NOG protein co-treated with the compound co-treated with dorsomorphin co-treated with 4-(5-benzo(1,3)dioxol-5-yl-4-pyridin-2-yl-1H-imidazol-2-yl)benzamide] results in increased expression of NRP2 mRNA (PMID 27188386)
- [NOG protein co-treated with the compound co-treated with dorsomorphin co-treated with 4-(5-benzo(1,3)dioxol-5-yl-4-pyridin-2-yl-1H-imidazol-2-yl)benzamide] results in increased expression of NT5C2 mRNA (PMID 27188386)
- [NOG protein co-treated with the compound co-treated with dorsomorphin co-treated with 4-(5-benzo(1,3)dioxol-5-yl-4-pyridin-2-yl-1H-imidazol-2-yl)benzamide] results in increased expression of NT5E mRNA (PMID 27188386)
- [NOG protein co-treated with the compound co-treated with dorsomorphin co-treated with 4-(5-benzo(1,3)dioxol-5-yl-4-pyridin-2-yl-1H-imidazol-2-yl)benzamide] results in increased expression of NTRK2 mRNA (PMID 27188386)
- [NOG protein co-treated with the compound co-treated with dorsomorphin co-treated with 4-(5-benzo(1,3)dioxol-5-yl-4-pyridin-2-yl-1H-imidazol-2-yl)benzamide] results in increased expression of NTS mRNA (PMID 27188386)
- [NOG protein co-treated with the compound co-treated with dorsomorphin co-treated with 4-(5-benzo(1,3)dioxol-5-yl-4-pyridin-2-yl-1H-imidazol-2-yl)benzamide] results in increased expression of NXPE3 mRNA (PMID 27188386)
- [NOG protein co-treated with the compound co-treated with dorsomorphin co-treated with 4-(5-benzo(1,3)dioxol-5-yl-4-pyridin-2-yl-1H-imidazol-2-yl)benzamide] results in increased expression of NXPH2 mRNA (PMID 27188386)
- [NOG protein co-treated with the compound co-treated with dorsomorphin co-treated with 4-(5-benzo(1,3)dioxol-5-yl-4-pyridin-2-yl-1H-imidazol-2-yl)benzamide] results in increased expression of OCIAD2 mRNA (PMID 27188386)
- [NOG protein co-treated with the compound co-treated with dorsomorphin co-treated with 4-(5-benzo(1,3)dioxol-5-yl-4-pyridin-2-yl-1H-imidazol-2-yl)benzamide] results in increased expression of OGFRL1 mRNA (PMID 27188386)
- [NOG protein co-treated with the compound co-treated with dorsomorphin co-treated with 4-(5-benzo(1,3)dioxol-5-yl-4-pyridin-2-yl-1H-imidazol-2-yl)benzamide] results in increased expression of OLFML1 mRNA (PMID 27188386)
- [NOG protein co-treated with the compound co-treated with dorsomorphin co-treated with 4-(5-benzo(1,3)dioxol-5-yl-4-pyridin-2-yl-1H-imidazol-2-yl)benzamide] results in increased expression of ONECUT2 mRNA (PMID 27188386)
- [NOG protein co-treated with the compound co-treated with dorsomorphin co-treated with 4-(5-benzo(1,3)dioxol-5-yl-4-pyridin-2-yl-1H-imidazol-2-yl)benzamide] results in increased expression of ORMDL2 mRNA (PMID 27188386)
- [NOG protein co-treated with the compound co-treated with dorsomorphin co-treated with 4-(5-benzo(1,3)dioxol-5-yl-4-pyridin-2-yl-1H-imidazol-2-yl)benzamide] results in increased expression of OSBPL10 mRNA (PMID 27188386)
- [NOG protein co-treated with the compound co-treated with dorsomorphin co-treated with 4-(5-benzo(1,3)dioxol-5-yl-4-pyridin-2-yl-1H-imidazol-2-yl)benzamide] results in increased expression of OSBPL3 mRNA (PMID 27188386)
- [NOG protein co-treated with the compound co-treated with dorsomorphin co-treated with 4-(5-benzo(1,3)dioxol-5-yl-4-pyridin-2-yl-1H-imidazol-2-yl)benzamide] results in increased expression of OSMR mRNA (PMID 27188386)
- [NOG protein co-treated with the compound co-treated with dorsomorphin co-treated with 4-(5-benzo(1,3)dioxol-5-yl-4-pyridin-2-yl-1H-imidazol-2-yl)benzamide] results in increased expression of OSR1 mRNA (PMID 27188386)
- [NOG protein co-treated with the compound co-treated with dorsomorphin co-treated with 4-(5-benzo(1,3)dioxol-5-yl-4-pyridin-2-yl-1H-imidazol-2-yl)benzamide] results in increased expression of OSTF1 mRNA (PMID 27188386)
- [NOG protein co-treated with the compound co-treated with dorsomorphin co-treated with 4-(5-benzo(1,3)dioxol-5-yl-4-pyridin-2-yl-1H-imidazol-2-yl)benzamide] results in increased expression of OSTM1 mRNA (PMID 27188386)
- [NOG protein co-treated with the compound co-treated with dorsomorphin co-treated with 4-(5-benzo(1,3)dioxol-5-yl-4-pyridin-2-yl-1H-imidazol-2-yl)benzamide] results in increased expression of OTUD7B mRNA (PMID 27188386)
- [NOG protein co-treated with the compound co-treated with dorsomorphin co-treated with 4-(5-benzo(1,3)dioxol-5-yl-4-pyridin-2-yl-1H-imidazol-2-yl)benzamide] results in increased expression of OVOL1 mRNA (PMID 27188386)
- [NOG protein co-treated with the compound co-treated with dorsomorphin co-treated with 4-(5-benzo(1,3)dioxol-5-yl-4-pyridin-2-yl-1H-imidazol-2-yl)benzamide] results in increased expression of OVOL2 mRNA (PMID 27188386)
- [NOG protein co-treated with the compound co-treated with dorsomorphin co-treated with 4-(5-benzo(1,3)dioxol-5-yl-4-pyridin-2-yl-1H-imidazol-2-yl)benzamide] results in increased expression of P3H2 mRNA (PMID 27188386)
- [NOG protein co-treated with the compound co-treated with dorsomorphin co-treated with 4-(5-benzo(1,3)dioxol-5-yl-4-pyridin-2-yl-1H-imidazol-2-yl)benzamide] results in increased expression of P4HA2 mRNA (PMID 27188386)
- [NOG protein co-treated with the compound co-treated with dorsomorphin co-treated with 4-(5-benzo(1,3)dioxol-5-yl-4-pyridin-2-yl-1H-imidazol-2-yl)benzamide] results in increased expression of PABPC5 mRNA (PMID 27188386)
- [NOG protein co-treated with the compound co-treated with dorsomorphin co-treated with 4-(5-benzo(1,3)dioxol-5-yl-4-pyridin-2-yl-1H-imidazol-2-yl)benzamide] results in increased expression of PAG1 mRNA (PMID 27188386)
- [NOG protein co-treated with the compound co-treated with dorsomorphin co-treated with 4-(5-benzo(1,3)dioxol-5-yl-4-pyridin-2-yl-1H-imidazol-2-yl)benzamide] results in increased expression of PAGE4 mRNA (PMID 27188386)
- [NOG protein co-treated with the compound co-treated with dorsomorphin co-treated with 4-(5-benzo(1,3)dioxol-5-yl-4-pyridin-2-yl-1H-imidazol-2-yl)benzamide] results in increased expression of PAK6 mRNA (PMID 27188386)
- [NOG protein co-treated with the compound co-treated with dorsomorphin co-treated with 4-(5-benzo(1,3)dioxol-5-yl-4-pyridin-2-yl-1H-imidazol-2-yl)benzamide] results in increased expression of PALLD mRNA (PMID 27188386)
- [NOG protein co-treated with the compound co-treated with dorsomorphin co-treated with 4-(5-benzo(1,3)dioxol-5-yl-4-pyridin-2-yl-1H-imidazol-2-yl)benzamide] results in increased expression of PANX2 mRNA (PMID 27188386)
- [NOG protein co-treated with the compound co-treated with dorsomorphin co-treated with 4-(5-benzo(1,3)dioxol-5-yl-4-pyridin-2-yl-1H-imidazol-2-yl)benzamide] results in increased expression of PAPPA mRNA (PMID 27188386)
- [NOG protein co-treated with the compound co-treated with dorsomorphin co-treated with 4-(5-benzo(1,3)dioxol-5-yl-4-pyridin-2-yl-1H-imidazol-2-yl)benzamide] results in increased expression of PARM1 mRNA (PMID 27188386)
- [NOG protein co-treated with the compound co-treated with dorsomorphin co-treated with 4-(5-benzo(1,3)dioxol-5-yl-4-pyridin-2-yl-1H-imidazol-2-yl)benzamide] results in increased expression of PARP9 mRNA (PMID 27188386)
- [NOG protein co-treated with the compound co-treated with dorsomorphin co-treated with 4-(5-benzo(1,3)dioxol-5-yl-4-pyridin-2-yl-1H-imidazol-2-yl)benzamide] results in increased expression of PARVA mRNA (PMID 27188386)
- [NOG protein co-treated with the compound co-treated with dorsomorphin co-treated with 4-(5-benzo(1,3)dioxol-5-yl-4-pyridin-2-yl-1H-imidazol-2-yl)benzamide] results in increased expression of PATJ mRNA (PMID 27188386)
- [NOG protein co-treated with the compound co-treated with dorsomorphin co-treated with 4-(5-benzo(1,3)dioxol-5-yl-4-pyridin-2-yl-1H-imidazol-2-yl)benzamide] results in increased expression of PAWR mRNA (PMID 27188386)
- [NOG protein co-treated with the compound co-treated with dorsomorphin co-treated with 4-(5-benzo(1,3)dioxol-5-yl-4-pyridin-2-yl-1H-imidazol-2-yl)benzamide] results in increased expression of PAX3 mRNA (PMID 27188386)
- [NOG protein co-treated with the compound co-treated with dorsomorphin co-treated with 4-(5-benzo(1,3)dioxol-5-yl-4-pyridin-2-yl-1H-imidazol-2-yl)benzamide] results in increased expression of PCBP2 mRNA (PMID 27188386)
- [NOG protein co-treated with the compound co-treated with dorsomorphin co-treated with 4-(5-benzo(1,3)dioxol-5-yl-4-pyridin-2-yl-1H-imidazol-2-yl)benzamide] results in increased expression of PCDH10 mRNA (PMID 27188386)
- [NOG protein co-treated with the compound co-treated with dorsomorphin co-treated with 4-(5-benzo(1,3)dioxol-5-yl-4-pyridin-2-yl-1H-imidazol-2-yl)benzamide] results in increased expression of PCDH20 mRNA (PMID 27188386)
- [NOG protein co-treated with the compound co-treated with dorsomorphin co-treated with 4-(5-benzo(1,3)dioxol-5-yl-4-pyridin-2-yl-1H-imidazol-2-yl)benzamide] results in increased expression of PCDH7 mRNA (PMID 27188386)
- [NOG protein co-treated with the compound co-treated with dorsomorphin co-treated with 4-(5-benzo(1,3)dioxol-5-yl-4-pyridin-2-yl-1H-imidazol-2-yl)benzamide] results in increased expression of PCDH9 mRNA (PMID 27188386)
- [NOG protein co-treated with the compound co-treated with dorsomorphin co-treated with 4-(5-benzo(1,3)dioxol-5-yl-4-pyridin-2-yl-1H-imidazol-2-yl)benzamide] results in increased expression of PCGF5 mRNA (PMID 27188386)
- [NOG protein co-treated with the compound co-treated with dorsomorphin co-treated with 4-(5-benzo(1,3)dioxol-5-yl-4-pyridin-2-yl-1H-imidazol-2-yl)benzamide] results in increased expression of PCLO mRNA (PMID 27188386)
- [NOG protein co-treated with the compound co-treated with dorsomorphin co-treated with 4-(5-benzo(1,3)dioxol-5-yl-4-pyridin-2-yl-1H-imidazol-2-yl)benzamide] results in increased expression of PDE1A mRNA (PMID 27188386)
- [NOG protein co-treated with the compound co-treated with dorsomorphin co-treated with 4-(5-benzo(1,3)dioxol-5-yl-4-pyridin-2-yl-1H-imidazol-2-yl)benzamide] results in increased expression of PDE3A mRNA (PMID 27188386)
- [NOG protein co-treated with the compound co-treated with dorsomorphin co-treated with 4-(5-benzo(1,3)dioxol-5-yl-4-pyridin-2-yl-1H-imidazol-2-yl)benzamide] results in increased expression of PDE4B mRNA (PMID 27188386)
- [NOG protein co-treated with the compound co-treated with dorsomorphin co-treated with 4-(5-benzo(1,3)dioxol-5-yl-4-pyridin-2-yl-1H-imidazol-2-yl)benzamide] results in increased expression of PDE4DIP mRNA (PMID 27188386)
- [NOG protein co-treated with the compound co-treated with dorsomorphin co-treated with 4-(5-benzo(1,3)dioxol-5-yl-4-pyridin-2-yl-1H-imidazol-2-yl)benzamide] results in increased expression of PDE4D mRNA (PMID 27188386)
- [NOG protein co-treated with the compound co-treated with dorsomorphin co-treated with 4-(5-benzo(1,3)dioxol-5-yl-4-pyridin-2-yl-1H-imidazol-2-yl)benzamide] results in increased expression of PDGFB mRNA (PMID 27188386)
- [NOG protein co-treated with the compound co-treated with dorsomorphin co-treated with 4-(5-benzo(1,3)dioxol-5-yl-4-pyridin-2-yl-1H-imidazol-2-yl)benzamide] results in increased expression of PDGFC mRNA (PMID 27188386)
- [NOG protein co-treated with the compound co-treated with dorsomorphin co-treated with 4-(5-benzo(1,3)dioxol-5-yl-4-pyridin-2-yl-1H-imidazol-2-yl)benzamide] results in increased expression of PDGFRA mRNA (PMID 27188386)
- [NOG protein co-treated with the compound co-treated with dorsomorphin co-treated with 4-(5-benzo(1,3)dioxol-5-yl-4-pyridin-2-yl-1H-imidazol-2-yl)benzamide] results in increased expression of PDIA5 mRNA (PMID 27188386)
- [NOG protein co-treated with the compound co-treated with dorsomorphin co-treated with 4-(5-benzo(1,3)dioxol-5-yl-4-pyridin-2-yl-1H-imidazol-2-yl)benzamide] results in increased expression of PDLIM1 mRNA (PMID 27188386)
- [NOG protein co-treated with the compound co-treated with dorsomorphin co-treated with 4-(5-benzo(1,3)dioxol-5-yl-4-pyridin-2-yl-1H-imidazol-2-yl)benzamide] results in increased expression of PDLIM3 mRNA (PMID 27188386)
- [NOG protein co-treated with the compound co-treated with dorsomorphin co-treated with 4-(5-benzo(1,3)dioxol-5-yl-4-pyridin-2-yl-1H-imidazol-2-yl)benzamide] results in increased expression of PDPN mRNA (PMID 27188386)
- [NOG protein co-treated with the compound co-treated with dorsomorphin co-treated with 4-(5-benzo(1,3)dioxol-5-yl-4-pyridin-2-yl-1H-imidazol-2-yl)benzamide] results in increased expression of PEA15 mRNA (PMID 27188386)
- [NOG protein co-treated with the compound co-treated with dorsomorphin co-treated with 4-(5-benzo(1,3)dioxol-5-yl-4-pyridin-2-yl-1H-imidazol-2-yl)benzamide] results in increased expression of PEAR1 mRNA (PMID 27188386)
- [NOG protein co-treated with the compound co-treated with dorsomorphin co-treated with 4-(5-benzo(1,3)dioxol-5-yl-4-pyridin-2-yl-1H-imidazol-2-yl)benzamide] results in increased expression of PELI1 mRNA (PMID 27188386)
- [NOG protein co-treated with the compound co-treated with dorsomorphin co-treated with 4-(5-benzo(1,3)dioxol-5-yl-4-pyridin-2-yl-1H-imidazol-2-yl)benzamide] results in increased expression of PELO mRNA (PMID 27188386)
- [NOG protein co-treated with the compound co-treated with dorsomorphin co-treated with 4-(5-benzo(1,3)dioxol-5-yl-4-pyridin-2-yl-1H-imidazol-2-yl)benzamide] results in increased expression of PERP mRNA (PMID 27188386)
- [NOG protein co-treated with the compound co-treated with dorsomorphin co-treated with 4-(5-benzo(1,3)dioxol-5-yl-4-pyridin-2-yl-1H-imidazol-2-yl)benzamide] results in increased expression of PFKP mRNA (PMID 27188386)
- [NOG protein co-treated with the compound co-treated with dorsomorphin co-treated with 4-(5-benzo(1,3)dioxol-5-yl-4-pyridin-2-yl-1H-imidazol-2-yl)benzamide] results in increased expression of PGCKA1 mRNA (PMID 27188386)
- [NOG protein co-treated with the compound co-treated with dorsomorphin co-treated with 4-(5-benzo(1,3)dioxol-5-yl-4-pyridin-2-yl-1H-imidazol-2-yl)benzamide] results in increased expression of PGM2 mRNA (PMID 27188386)
- [NOG protein co-treated with the compound co-treated with dorsomorphin co-treated with 4-(5-benzo(1,3)dioxol-5-yl-4-pyridin-2-yl-1H-imidazol-2-yl)benzamide] results in increased expression of PHACTR2 mRNA (PMID 27188386)
- [NOG protein co-treated with the compound co-treated with dorsomorphin co-treated with 4-(5-benzo(1,3)dioxol-5-yl-4-pyridin-2-yl-1H-imidazol-2-yl)benzamide] results in increased expression of PHLDA1 mRNA (PMID 27188386)
- [NOG protein co-treated with the compound co-treated with dorsomorphin co-treated with 4-(5-benzo(1,3)dioxol-5-yl-4-pyridin-2-yl-1H-imidazol-2-yl)benzamide] results in increased expression of PHLDA2 mRNA (PMID 27188386)
- [NOG protein co-treated with the compound co-treated with dorsomorphin co-treated with 4-(5-benzo(1,3)dioxol-5-yl-4-pyridin-2-yl-1H-imidazol-2-yl)benzamide] results in increased expression of PHLDA3 mRNA (PMID 27188386)
- [NOG protein co-treated with the compound co-treated with dorsomorphin co-treated with 4-(5-benzo(1,3)dioxol-5-yl-4-pyridin-2-yl-1H-imidazol-2-yl)benzamide] results in increased expression of PI15 mRNA (PMID 27188386)
- [NOG protein co-treated with the compound co-treated with dorsomorphin co-treated with 4-(5-benzo(1,3)dioxol-5-yl-4-pyridin-2-yl-1H-imidazol-2-yl)benzamide] results in increased expression of PIDD1 mRNA (PMID 27188386)
- [NOG protein co-treated with the compound co-treated with dorsomorphin co-treated with 4-(5-benzo(1,3)dioxol-5-yl-4-pyridin-2-yl-1H-imidazol-2-yl)benzamide] results in increased expression of PIEZO2 mRNA (PMID 27188386)
- [NOG protein co-treated with the compound co-treated with dorsomorphin co-treated with 4-(5-benzo(1,3)dioxol-5-yl-4-pyridin-2-yl-1H-imidazol-2-yl)benzamide] results in increased expression of PIK3C2A mRNA (PMID 27188386)
- [NOG protein co-treated with the compound co-treated with dorsomorphin co-treated with 4-(5-benzo(1,3)dioxol-5-yl-4-pyridin-2-yl-1H-imidazol-2-yl)benzamide] results in increased expression of PIP4P2 mRNA (PMID 27188386)
- [NOG protein co-treated with the compound co-treated with dorsomorphin co-treated with 4-(5-benzo(1,3)dioxol-5-yl-4-pyridin-2-yl-1H-imidazol-2-yl)benzamide] results in increased expression of PIR mRNA (PMID 27188386)
- [NOG protein co-treated with the compound co-treated with dorsomorphin co-treated with 4-(5-benzo(1,3)dioxol-5-yl-4-pyridin-2-yl-1H-imidazol-2-yl)benzamide] results in increased expression of PITX2 mRNA (PMID 27188386)
- [NOG protein co-treated with the compound co-treated with dorsomorphin co-treated with 4-(5-benzo(1,3)dioxol-5-yl-4-pyridin-2-yl-1H-imidazol-2-yl)benzamide] results in increased expression of PKD1L2 mRNA (PMID 27188386)
- [NOG protein co-treated with the compound co-treated with dorsomorphin co-treated with 4-(5-benzo(1,3)dioxol-5-yl-4-pyridin-2-yl-1H-imidazol-2-yl)benzamide] results in increased expression of PKM mRNA (PMID 27188386)
- [NOG protein co-treated with the compound co-treated with dorsomorphin co-treated with 4-(5-benzo(1,3)dioxol-5-yl-4-pyridin-2-yl-1H-imidazol-2-yl)benzamide] results in increased expression of PKP2 mRNA (PMID 27188386)
- [NOG protein co-treated with the compound co-treated with dorsomorphin co-treated with 4-(5-benzo(1,3)dioxol-5-yl-4-pyridin-2-yl-1H-imidazol-2-yl)benzamide] results in increased expression of PLA2G4A mRNA (PMID 27188386)
- [NOG protein co-treated with the compound co-treated with dorsomorphin co-treated with 4-(5-benzo(1,3)dioxol-5-yl-4-pyridin-2-yl-1H-imidazol-2-yl)benzamide] results in increased expression of PLAC8 mRNA (PMID 27188386)

Compound: Phenylmercuric Acetate (MeSH D010662)
